Caption: Linked synthesis of l-valine with those of d-pantothenate, l-leucine, and l-isoleucine.
Paper: Linking Central Metabolism with Increased Pathway Flux: l-Valine Accumulation by Corynebacterium glutamicum. Eva Radmacher, et al. Appl Environ Microbiol. 2002 May;68(5):2246-2250. PMC127577, F1
Pathway figure: Linked synthesis of l-valine with those of d-pantothenate, l-leucine, and l-isoleucine
